One subsystem of iEcolC_1368, a genome-scale metabolic model of Escherichia coli ATCC 8739: 15 reactions and 16 genes.

- 5-Carboxy-2-oxohept-3-enedioate -> 2-Hydroxyhepta-2-4-dienedioate + CO2 in the cytosol. OPET decarboxylase, encoded by EcolC_3702.
- 3 Nitrotyramine + H2O + O2 -> 4 Hydroxy 3 Nitro Phenylacetaldehyde + Hydrogen peroxide + Ammonium in the periplasm. 3 Nitrotyramine oxygen oxidoreductase deaminating  flavin containing   periplasm, encoded by EcolC_2269.
- 3 4 Dihydroxyphenylacetyl CoA + H2O -> 3,4-Dihydroxyphenylacetaldehyde + Coenzyme A in the cytosol. Phenylacetyl CoA thioesterase, encoded by EcolC_2259.
- 3,4-Dihydroxyphenylacetaldehyde + H2O + Nicotinamide adenine dinucleotide -> 3-4-Dihydroxyphenylacetate + 2 H+ + Nicotinamide adenine dinucleotide - reduced in the cytosol. Aldehyde dehydrogenase  3 4 dihydroxyphenylacetaldehyde  NAD (EC 1.2.1.5, 1.2.1.29, 1.2.1.3), encoded by EcolC_2270.
- Phenylacetic acid [extracellular space] <-> Phenylacetic acid [periplasm]. Phenylacetic acid transport via outer membrane porin, encoded by EcolC_3340 or EcolC_2667 or EcolC_2279 or EcolC_1435.
- 4-Hydroxyphenylacetaldehyde + H2O + Nicotinamide adenine dinucleotide -> 4-Hydroxyphenylacetate + 2 H+ + Nicotinamide adenine dinucleotide - reduced in the cytosol. Aldehyde dehydrogenase  4 hydroxyphenylacetaldehyde  NAD (EC 1.2.1.53), encoded by EcolC_2270.
- 3 Hydroxyphenylacetic acid [periplasm] + H+ [periplasm] -> 3 Hydroxyphenylacetic acid [cytosol] + H+ [cytosol]. HPA permease, encoded by EcolC_3708.
- 3 Hydroxyphenylacetic acid + H+ + Nicotinamide adenine dinucleotide - reduced + O2 -> 3-4-Dihydroxyphenylacetate + H2O + Nicotinamide adenine dinucleotide in the cytosol. HPA monooxygenase (EC 1.14.14.9, 1.14.13.3), encoded by EcolC_3711 and EcolC_3710.
- 3 5 Dihydroxyphenylacetyl CoA + H2O -> 3 5 Dihydroxyphenylacetic acid + Coenzyme A in the cytosol. Phenylacetyl CoA thioesterase, encoded by EcolC_2259.
- H2O + Phenylacetyl-CoA -> Coenzyme A + Phenylacetic acid in the cytosol. Phenylacetyl CoA thioesterase (EC 3.1.2.23, 3.1.2.-, 3.1.2.20), encoded by EcolC_2259.
- 4 Hydroxy 3 Nitro Phenylacetaldehyde + H2O + Nicotinamide adenine dinucleotide -> 4 Hydroxy 3 Nitro Phenylacetic acid + 2 H+ + Nicotinamide adenine dinucleotide - reduced in the cytosol. Aldehyde dehydrogenase  4 hydroxy 3 nitrophenylacetaldehyde  NAD, encoded by EcolC_2270.
- 3 Hydroxyphenylacetyl CoA + H2O -> 3 Hydroxyphenylacetic acid + Coenzyme A in the cytosol. Phenylacetyl CoA thioesterase (EC 3.1.2.23, 3.1.2.20), encoded by EcolC_2259.
- H2O + 4 Hydroxyphenylacetyl CoA -> 4-Hydroxyphenylacetate + Coenzyme A in the cytosol. Phenylacetyl CoA thioesterase (EC 3.1.2.20), encoded by EcolC_2259.
- 2 Hydroxyphenylacetyl CoA + H2O -> 2-Hydroxyphenylacetate + Coenzyme A in the cytosol. Phenylacetyl CoA thioesterase, encoded by EcolC_2259.
- Hydrogen + O2 + Phenylacetyl-CoA -> 2 3 Dihydroxy 2 3 dihydrophenylacetyl CoA in the cytosol. Phenylacetyl CoA oxygenase/reductase, encoded by (EcolC_2267 and EcolC_2266 and EcolC_2265 and EcolC_2264 and EcolC_2263) or (EcolC_2267 and EcolC_2266 and EcolC_2265 and EcolC_2264).

Subsystem: Aromatic Acid Breakdown